Possible Homo sapiens genes, matched automatically to the figure's text: MYL1, CP, TNS1, LGI1, RBP4, ATP2A3, FFAR4, TNNI3, PHLPP1, BMP5, EIF2S1, MAP1A, RBM38, IRS1, APOE, NEU3, ARID1A, ACADS, DDT, PCSK9, UCP1, ANGPTL4, NEDD8, KCNB1, PROM1, MAGI2, ACADL, PPARA, ACAT2, RNF40, SSTR1, RPE65

Caption: Gene network corresponding to genes associated to DMRs exhibiting higher DNA methylation in LG-SF (Panel A) and LG-SC (Panel B) groups. Networks were built using a bioinformatic tool (Ingenuity Pathway Analysis) based on databases relying on experimental evidence of gene functions. Molecules with a reported function in lipid metabolism and immune response are highlighted. Canonical pathways (CP) related to those functions are indicated with labels. Molecules in main nodes are colored in red and blue (for higher methylation in LG-SF and LG-SC, respectively) and indicated by a colored circle.
Paper: Epigenomic profiling in visceral white adipose tissue of offspring of mice exposed to late gestational sleep fragmentation. Rene Cortese, et al. Int J Obes (Lond). 2015 Jul;39(7):1135-1142. PMC4496299, F4
Pathway figure: Epigenomic profiling in visceral white adipose tissue of offspring of mice exposed to late gestational sleep fragmentation
